mmu-miR-125b-5p
Mus musculus, miRTarBase

Content: experimentally tested microRNA to target interactions; genes are those of the organism named

Repressed targets with strong evidence (20):
- Traf6 (TNF receptor-associated factor 6): Luciferase reporter assay, Western blotting, Microarray, qRT-PCR, Immunoprecipitaion (IP) (site CUUUGGAGUCUAGUUCUCAGGGA); PMID 36717790
- Jun (Jun proto-oncogene, AP-1 transcription factor subunit): Luciferase reporter assay, qRT-PCR, Western blot (site ACUGGGGAGGGCUCAGGGG); PMID 21368288
- Bak1 (BCL2-antagonist/killer 1): Luciferase reporter assay, qRT-PCR, Western blot; Luciferase reporter assay, qRT-PCR, Western blot (site CUUGGCGGCUGGACUCUCAGGGA, GAGGAAGAUGGGGAGUCAGGGA); PMID 21368288, 26024858
- Cbfb (core binding factor beta): Luciferase reporter assay; PMID 22689670
- Rybp (RING1 and YY1 binding protein): Luciferase reporter assay, qRT-PCR, Western blot; PMID 28111200
- Vps4b (vacuolar protein sorting 4B): Luciferase reporter assay (site CUCAGGG); PMID 25403182
- Ajuba (ajuba LIM protein): B-globin reporter assay, Microarray (site UUGCCUGUUUCUCAGGGA); B-globin reporter assay, Microarray, Other; PMID 16495412
- Suv39h1 (suppressor of variegation 3-9 1): Luciferase reporter assay, Western blot (site AUACAGAUUGUCUAGGGA); PMID 20699419
- Jund (jun D proto-oncogene, AP-1 transcription factor subunit): Luciferase reporter assay, qRT-PCR, Western blot (site UCCGAGUAGGGGCUCUAAGGGG); PMID 21368288
- Igf2 (insulin-like growth factor 2): Northern blot, qRT-PCR, Western blot (site UCGUGGGAUGGGUGCUUUCAGGGG); PMID 21200031
- Prkra (protein kinase, interferon inducible double stranded RNA dependent activator): Luciferase reporter assay, qRT-PCR, Western blot (site UGUCAUUGCUAAAUUUCAGGGA ); PMID 21935352
- Triap1 (TP53 regulated inhibitor of apoptosis 1): Luciferase reporter assay, Western blotting, qRT-PCR; PMID 33921710
- Stat3 (signal transducer and activator of transcription 3): Luciferase reporter assay, qRT-PCR, Western blot (site CUACAGGCCCUCAGCAAAGCUCAGGGA); Luciferase reporter assay, qRT-PCR, Western blot (site AGGCCCUCAGCAAAGCUCCAGGGA); PMID 21368288, 28108732
- Vsir (V-set immunoregulatory receptor): Luciferase reporter assay, Western blot; PMID 22751012
- Smo (smoothened, frizzled class receptor): Luciferase reporter assay, Western blot; PMID 20216554
- Snai1 (snail family zinc finger 1): Luciferase reporter assay, Western blot (site GAAGCUUGAACCCCGCUCAGGGG); PMID 21945074
- Lin28a (lin-28 homolog A): B-globin reporter assay, Microarray; Luciferase reporter assay, Western blot; Luciferase reporter assay, qRT-PCR, Western blot (site AGGGACUCUAACGAGUACAUG, AGGACGGCUAACGAGUACAUG); PMID 16495412, 16227573, 22277001
- Map2k7 (mitogen-activated protein kinase kinase 7): B-globin reporter assay, Microarray (site CUAUGGGGUGAGGUUCCUAUUCUCAGGGU); PMID 16495412
- Tnf (tumor necrosis factor): GFP reporter assay, Luciferase reporter assay; PMID 17911593
- Ppp1ca (protein phosphatase 1 catalytic subunit alpha): Luciferase reporter assay, qRT-PCR, Western blot (site GGCCAAGGCUGCAGCUCAGGGC); PMID 21935352

Weak evidence from HITS-CLIP, PMID 21258322 (8):
Aph1c, Dqx1, Gm14137, Il1rn, Jmy, Lars2, Stat1, Wdr25

Weak evidence from HITS-CLIP, PMID 23142080 (1):
Hif1an

Weak evidence from HITS-CLIP, PMID 23597149 (1):
Madd

Weak evidence from HITS-CLIP, PMID 25083871 (7):
- Foxk1 (forkhead box K1)
- Mtf1 (metal response element binding transcription factor 1)
- Tspan12 (tetraspanin 12)
- Antxr2 (anthrax toxin receptor 2)
- Trim71 (tripartite motif-containing 71)
- Snrnp40 (small nuclear ribonucleoprotein 40 (U5))
- Mgat4a (mannoside acetylglucosaminyltransferase 4, isoenzyme A)
